Gene set: RAFFAELE_EXP.2_2-4H_WT/T0-TIMEPOINT_UP
Species: Arabidopsis thaliana
Database: PlantGSEA
Description: Significantly induced-regulated in 2-4h / Exp. 2 upon inoculated wild-type plants compared to the T0 timepoint (Table S1 PubmedID:18326828)

Plant immune responses to pathogen attack include the hypersensitive response (HR), a form of programmed cell death occurring at invasion sites. We previously reported on Arabidopsis thaliana MYB30, a transcription factor that acts as a positive regulator of a cell death pathway conditioning the HR. Here, we show by microarray analyses of Arabidopsis plants misexpressing MYB30 that the genes encoding the four enzymes forming the acyl-coA elongase complex are putative MYB30 targets. The acyl-coA elongase complex synthesizes very-long-chain fatty acids (VLCFAs), and the accumulation of extracellular VLCFA-derived metabolites (leaf epidermal wax components) was affected in MYB30 knockout mutant and overexpressing lines. In the same lines, a lipid extraction procedure allowing high recovery of sphingolipids revealed changes in VLCFA contents that were amplified in response to inoculation. Finally, the exacerbated HR phenotype of MYB30-overexpressing lines was altered by the loss of function of the acyl-ACP thioesterase FatB, which causes severe defects in the supply of fatty acids for VLCFA biosynthesis. Based on these findings, we propose a model in which MYB30 modulates HR via VLCFAs by themselves, or VLCFA derivatives, as cell death messengers in plants
Authors: Liming Lai and Xijin Ge
Collection: Literature

Genes (271):
4CL5, AAC2, ABCA7, ABCB14, ABCB21, ABCG40, ACA2, ACR7, ADT5, AIR12, ALDH2C4, alpha-ADR, AOC1, AOC3, APR3, AT1G02360, AT1G03040, AT1G04770, AT1G05340, AT1G06000, AT1G11100, AT1G13340, AT1G13470, AT1G22410, AT1G23850,
AT1G25400, AT1G26380, AT1G28600, AT1G30700, AT1G43910, AT1G48860, AT1G51820, AT1G51890, AT1G51920, AT1G55210, AT1G56060, AT1G57630, AT1G59910, AT1G65690, AT1G67800, AT1G68620, AT1G76360, AT1G76600, AT1G77370, AT1G77840, AT1G78210, AT2G04400, AT2G12290, AT2G16900, AT2G17500,
AT2G18690, AT2G21520, AT2G26440, AT2G27660, AT2G30550, AT2G39360, AT2G41380, AT2G42360, AT2G43320, AT3G01720, AT3G02840, AT3G03990, AT3G04640, AT3G09010, AT3G09410, AT3G13310, AT3G13950, AT3G18250, AT3G22160, AT3G22600, AT3G25610, AT3G44590, AT3G47480, AT3G47540, AT3G50900,
AT3G51450, AT3G54150, AT3G55470, AT3G55840, AT3G56880, AT3G57450, AT3G57460, AT4G03450, AT4G08850, AT4G11170, AT4G12070, AT4G16260, AT4G20460, AT4G21865, AT4G22470, AT4G25030, AT4G25900, AT4G26910, AT4G28400, AT4G36500, AT4G39670, AT5G03610, AT5G05190, AT5G06750, AT5G08240,
AT5G10750, AT5G10760, AT5G12420, AT5G15640, AT5G18470, AT5G18750, AT5G24760, AT5G25260, AT5G26220, AT5G35735, AT5G37740, AT5G38710, AT5G38900, AT5G39670, AT5G44390, AT5G46230, AT5G47330, AT5G47730, AT5G52760, AT5G52810, AT5G53110, AT5G55620, AT5G58150, AT5G63680, AT5G67340,
ATDAD1, AtIPCS2, ATL6, ATMG01200, ATSDI1, B120, BAP1, BIP3, CAF1a, CCR2, CDPK1, CER10, CHI, CHX16, CIPK8, CLH1, COBL2, COBL5, COBL8, CRK13, CRK36, CRK7, cwINV6, CYP710A1, CYP71A13,
CYP81D8, CYP83B1, DFL2, DHNAT1, DHS1, DIC2, DLAH, DUR3, EDA9, EDS16, EDS5, ERF4, EXL4, EXLA1, EXO, EXO70H1, FAH1, FAS4, FMO1, FRK1, G6PD6, GAD4, GBF6, GID1B, GLP5,
GLR2.5, GPT2, GRX480, GSTU11, GSTU13, GSTU4, HA2, HCD1, HEMA2, HLECRK, Hsp70-2, JAZ1, KCS20, LACS3, LCAT3, LHT7, LOX4, LTP2, LTPG1, MSRB7, MSRB9, MSS3, MYB15, MYB4, NAC047,
NAC053, nad4L, NADP-ME2, NIMIN1, NPC3, NRT2.6, NSF, NST-K1, OMT1, OPR3, PA200, PAD3, PAD4, PAL1, PAL2, PAP17, PBD2, PBP1, PCR2, PER4, PHI-1, PHT1;4, PLDBETA2, PLL4, PMT5,
PPI1, PR5, PS2, PSK2, PSK4, RDUF1, RDUF2, RHL41, RING1, RPT2a, SARD1, SBT3.3, SBT3.5, SIP1A, SOT16, SPX1, SRG3, SS2, STN1, STZ, SULTR1;2, SULTR4;1, TAT3, TCH4, Tic20-IV,
TPX1, TRP1, UCP5, UGT73B1, UGT73B5, VSR7, WAKL10, WES1, WRKY11, WRKY17, WRKY22, WRKY46, WRKY48, WRKY54, XGD1, XTH18, YLS5, ZAT11, ZCF37, ZF3, ZIP11
